MNXR195456: 2 hydroxy 3 keto 5 methylthiopentenyl 1 phosphate phophatase

Reaction: 1,2-dihydroxy-5-(methylsulfanyl)pent-1-en-3-one (MNXM1369793) + phosphate (MNXM9) = 2-hydroxy-5-methylsulfanyl-3-oxopent-1-enyl phosphate (MNXM1371684) + H2O (WATER)
Mass and charge balanced.
EC numbers: 3.1.3.87 (2-hydroxy-3-keto-5-methylthiopentenyl-1-phosphate phosphatase)

The same reaction in each source database:
- BiGG HKM1PP (2 hydroxy 3 keto 5 methylthiopentenyl 1 phosphate phophatase): H+ + Phosphate + 1 2 dihydroxy 3 keto 5 methylthiopentene C6H8O3S = H2O H2O + 2 hydroxy 3 keto 5 methylthiopentenyl 1 phosphate C6H8O6PS
- Rhea 14481: 2-hydroxy-5-methylsulfanyl-3-oxopent-1-enyl phosphate + H2O = 1,2-dihydroxy-5-(methylsulfanyl)pent-1-en-3-one + phosphate
